A biosynthetic gene cluster
Organism: Xenorhabdus budapestensis (NCBI taxon 290110)
Biosynthetic class: NRPS, Type I
Locus: KR871223.1
Annotation: completeness unknown, quality questionable.

Genes, in cluster order
- ANG60379.1: nonribosomal peptide synthetase BudA. predicted role: biosynthetic; domain order Condensation_LCL - AMP-binding - PCP
- ANG60380.1: nonribosomal peptide synthetase BudB. predicted role: biosynthetic; domain order Condensation_LCL - AMP-binding - nMT - PCP
- ANG60381.1: nonribosomal peptide synthetase BudC. predicted role: biosynthetic; domain order Condensation_LCL - AMP-binding - nMT - PCP - Condensation_LCL

References: PMID 28134534, doi:10.1021/acs.orglett.6b03796, doi:10.1139/m97-110

This cluster makes nematophin (MIBiG BGC0001434).

Compounds
- nematophin: C16H20N2O2, 272.1525 Da; SMILES CCC(C)C(=O)C(=O)NCCC1=CNC2=CC=CC=C12; bioactivity: antibacterial at 0.7 µg/mL, antifungal at 12.0 µg/mL; database ids npatlas:NPA07705